hsa-miR-509-5p
Organism: Homo sapiens
Identifier: MIMAT0004779

Regulation collected from pathway and interaction resources:
NFKB1 (Nuclear factor NF-kappa-B p105 subunit) induces transcription of hsa-miR-509-5p [TransmiR; PMID 23646886]
RELA (Transcription factor p65) represses transcription of hsa-miR-509-5p [TransmiR; PMID 24882622]
TGFB1 (Transforming growth factor beta-1 proprotein) induces transcription of hsa-miR-509-5p [TransmiR; PMID 20705240]